2-butanol
Rattus norvegicus, Comparative Toxicogenomics Database, MeSH C043958

Interactions in context:
- 2-butanol inhibits the reaction [lysophosphatidic acid results in increased phosphorylation of EIF4EBP1 protein] (PMID 14769825)
